A KEGG ortholog group

[Pathways]
* Tight junction (map04530)

The ortholog described above: cingulin
KEGG ortholog K06102
Symbol: CGN

[Genes in model organisms]
* Homo sapiens (human): CGN
* Mus musculus (house mouse): Cgn
* Rattus norvegicus (rat): Cgn
* Danio rerio (zebrafish): cgnb, cgna

[References]
* Citi S et al. Human and Xenopus cingulin share a modular organization of the coiled-coil rod domain: predictions for intra- and intermolecular assembly. J Struct Biol 131:135-45 (2000) doi:10.1006/jsbi.2000.4284
